1,6-dihydroxycyclohexa-2,4-diene-1-carboxylate dehydrogenase
EC 1.3.1.25
Class: Oxidoreductases > Acting on the CH-CH group of donors > With NAD+ or NADP+ as acceptor
Systematic name: (1R,6S)-1,6-dihydroxycyclohexa-2,4-diene-1-carboxylate:NAD+ oxidoreductase (decarboxylating)
Also called: 3,5-cyclohexadiene-1,2-diol-1-carboxylate dehydrogenase; 3,5-cyclohexadiene-1,2-diol-1-carboxylic acid dehydrogenase; dihydrodihydroxybenzoate dehydrogenase; DHBDH; cis-1,2-dihydroxycyclohexa-3,5-diene-1-carboxylate dehydrogenase; 2-hydro-1,2-dihydroxybenzoate dehydrogenase; cis-1,2-dihydroxycyclohexa-3,5-diene-1-carboxylate:NAD+ oxidoreductase; dihydrodihydroxybenzoate dehydrogenase; (1R,6R)-1,6-dihydroxycyclohexa-2,4-diene-1-carboxylate:NAD+ oxidoreductase (decarboxylating)

## Reaction
  (1R,6S)-1,6-dihydroxycyclohexa-2,4-diene-1-carboxylate + NAD+ = catechol + CO2 + NADH + H+

## Reactions in KEGG
  3-Fluorocyclohexadiene-cis,cis-1,2-diol-1-carboxylate + NAD+ <=> 3-Fluorocatechol + NADH + CO2 + H+ (R08111)
  5-Fluorocyclohexadiene-cis,cis-1,2-diol-1-carboxylate + NAD+ <=> 4-Fluorocatechol + NADH + CO2 + H+ (R08112)
  4-Fluorocyclohexadiene-cis,cis-1,2-diol-1-carboxylate + NAD+ <=> 4-Fluorocatechol + NADH + CO2 + H+ (R08113)
  (1R,6S)-1,6-Dihydroxycyclohexa-2,4-diene-1-carboxylate + NAD+ <=> Catechol + NADH + CO2 + H+ (R00813)

## Substrates
  (1R,6S)-1,6-dihydroxycyclohexa-2,4-diene-1-carboxylate; NAD+

## Products
  catechol; CO2; NADH; H+

## Pathways
  Benzoate degradation (map00362)
  Fluorobenzoate degradation (map00364)
  Metabolic pathways (map01100)
  Microbial metabolism in diverse environments (map01120)

## Orthologs
  dihydroxycyclohexadiene carboxylate dehydrogenase (benD-xylL, K05783)

## History
  EC 1.3.1.25 created 1976, modified 2004 (EC 1.3.1.55 created 1999, incorporated 2004)

## References
  Reiner AM. Metabolism of aromatic compounds in bacteria. Purification and properties of the catechol-forming enzyme, 3,5-cyclohexadiene-1,2-diol-1-carboxylic acid (NAD + ) oxidoreductase (decarboxylating). J Biol Chem 247:4960-5 (1972) PMID:4341530
  Neidle E et al. cis-diol dehydrogenases encoded by the TOL pWW0 plasmid xylL gene and the Acinetobacter calcoaceticus chromosomal benD gene are members of the short-chain alcohol dehydrogenase superfamily. Eur J Biochem 204:113-20 (1992) PMID:1740120
